Organism: Clostridium perfringens (strain 13 / Type A)

Member: Ethanolamine ammonia-lyase small subunit, gene eutC (CPE0899), UniProt Q8XLZ1, EC 4.3.1.7
  ethanolamine = acetaldehyde + NH4(+) [RHEA:15313]
  Cofactors: adenosylcob(III)alamin
  Location: Bacterial microcompartment
  Evidence for the pathway: by sequence model

Pathway: ethanolamine degradation (amine and polyamine degradation) in Clostridium perfringens (strain 13 / Type A).
